Organism: Homo sapiens
Source: UniProt location, location

Members (6):
- AFAP1L1, FSCN1, PAK1, PDPN, RUFY3, SVIL

Category: Invadopodium